kaempferol (part 1 of 2)
Homo sapiens, Comparative Toxicogenomics Database, MeSH C006552

Kaempferol results in increased expression of mRNA:
- DIO2, PPARGC1A, TFAM, UCP3 (PMID 17327447)
- GADD45B, SFN, TP53I3 (PMID 18331776)
- CCN5, PGR (PMID 23384675)
- CYP3A4, MOD2 (PMID 16442130)
- GSTA1, NFE2L2 (PMID 21256954)
- CDKN1A (PMID 19397994)
- CYP1A1 (PMID 11454723)
- CYP1A2 (PMID 19034627)
- ESR1 (PMID 15182386)
- GCLC (PMID 11864778)
- GREB1 (PMID 20846786)
- MT2A (PMID 10656621)
- MYBL1 (PMID 33405908)
- NR1I2 (PMID 29933105)
- PPARG (PMID 25765892)
- TFF1 (PMID 14706564)
- UTRN (PMID 22028826)

Kaempferol results in decreased expression of protein:
- IL1B, IL6, JUN, TP53, VEGFA (PMID 37115092)
- ABCB1, CD44, NANOG (PMID 35063459)
- CRP, NOS2, PTGS2 (PMID 17184768)
- B3GALT5, POU5F1 (PMID 22906706)
- BCL2 (PMID 19028473)
- CCNB1 (PMID 18331776)
- MMP2 (PMID 30499162)
- MMP9 (PMID 34156145)

Kaempferol results in decreased activity of protein:
- UGT1A1, UGT1A10, UGT1A3, UGT1A7, UGT1A9, UGT2B7 (PMID 35063619)
- CYP1A1, CYP1B1 (PMID 16271822)
- ABCC1 (PMID 15670588)
- ALOX12 (PMID 17027136)
- CYP1A2 (PMID 20806393)
- CYP2C9 (PMID 29753067)
- CYP3A4 (PMID 15266218)
- DHRS11 (PMID 30926317)
- GSTP1 (PMID 15041478)
- SLC2A1 (PMID 14642735)
- SLCO1B1 (PMID 32259555)

Kaempferol results in decreased expression of mRNA:
- ABCB1, CD44, NANOG, POU5F1, SOX2 (PMID 35063459)
- CCNB1, CDKN2C, FBP1, PSCA (PMID 18331776)
- CRP, NOS2 (PMID 17184768)
- CYP1B1 (PMID 19794518)
- PTGS2 (PMID 10783318)
- SLC2A1 (PMID 25719685)

Kaempferol results in increased expression of protein:
- GADD45B, SFN, TP53I3, TP63, TP73 (PMID 18331776)
- BAX, BBC3, TP53 (PMID 19028473)
- FN1, LAMB2 (PMID 26408079)
- CDKN1A (PMID 19397994)
- H2AX (PMID 35063459)
- PPARG (PMID 25765892)
- SOD1 (PMID 25111660)

Kaempferol results in increased activity of protein:
- AHR, NR1I2, NR1I3 (PMID 19034627)
- ESR1, ESR2 (PMID 16118406)
- ABCB1 (PMID 34217736)
- ABCC1 (PMID 11306701)
- CYP1A1 (PMID 21329749)
- DIO2 (PMID 17327447)
- VDR (PMID 26366751)

Kaempferol results in increased phosphorylation of protein:
- ATM, H2AX, TP53 (PMID 19028473)
- MAPK1, MAPK3 (PMID 16014620)
- MAPK8, MAPK9 (PMID 30499162)

Kaempferol binds to protein:
- ESR1, PGR (PMID 14579009)
- AHR (PMID 17012224)
- ESR2 (PMID 12224631)

Kaempferol results in decreased phosphorylation of protein:
- CHUK, NFKBIA (PMID 17184768)
- AKT1 (PMID 20438634)

Kaempferol results in increased cleavage of protein:
- CASP3, PARP1 (PMID 16014620)
- CASP9 (PMID 18331776)

Kaempferol affects the activity of protein:
- ABCC1 (PMID 15796199)

Kaempferol affects the localization of protein mutant form:
- CFTR (PMID 15191910)

Kaempferol results in increased secretion of protein:
- CSF2 (PMID 18346843)

Kaempferol affects the localization of protein:
- CYCS (PMID 19028473)

Kaempferol results in increased mutagenesis of gene:
- KMT2A (PMID 17468513)

Interactions in context:
- ABCB1 protein results in increased transport of kaempferol (PMID 15969930)
- kaempferol inhibits the reaction [[ABCB1 protein results in decreased susceptibility to Doxorubicin] promotes the reaction [Tetradecanoylphorbol Acetate results in increased expression of ABCB1 mRNA]] (PMID 20438634, 20438634)
- kaempferol inhibits the reaction [ABCB1 protein results in decreased uptake of Daunorubicin] (PMID 34217736)
- kaempferol inhibits the reaction [ABCB1 protein results in decreased uptake of Rhodamine 123] (PMID 34217736)
- kaempferol inhibits the reaction [ABCB1 protein results in increased secretion of Ritonavir] (PMID 15266218)
- [Verapamil co-treated with kaempferol] results in decreased expression of ABCB1 mRNA (PMID 35063459)
- [Verapamil co-treated with kaempferol] results in decreased expression of ABCB1 protein (PMID 35063459)
- Verapamil promotes the reaction [kaempferol results in increased activity of ABCB1 protein] (PMID 34217736)
- kaempferol affects the reaction [ABCC1 protein results in increased uptake of estradiol-17 beta-glucuronide] (PMID 11306701)
- kaempferol inhibits the reaction [ABCC1 protein results in increased uptake of Leukotriene C4] (PMID 11306701)
- dorsomorphin inhibits the reaction [[kaempferol co-treated with Luteolin] inhibits the reaction [TGFB1 protein results in increased expression of ACTA2 mRNA]] (PMID 37308028)
- [kaempferol co-treated with Luteolin] inhibits the reaction [TGFB1 protein results in increased expression of ACTA2 mRNA] (PMID 37308028)
- [kaempferol co-treated with Luteolin] inhibits the reaction [TGFB1 protein results in increased expression of ACTA2 protein] (PMID 37308028)
- kaempferol inhibits the reaction [TGFB1 protein results in increased expression of ACTA2 protein] (PMID 37308028)
- kaempferol inhibits the reaction [Benzo(a)pyrene results in increased activity of AHR protein] (PMID 19794518)
- kaempferol inhibits the reaction [Tetrachlorodibenzodioxin binds to AHR protein] (PMID 17012224)
- kaempferol inhibits the reaction [Tetrachlorodibenzodioxin promotes the reaction [AHR protein binds to CYP1A1 enhancer]] (PMID 20846786)
- kaempferol inhibits the reaction [Tetrachlorodibenzodioxin promotes the reaction [AHR protein binds to CYP1A1 promoter]] (PMID 10359656, 20846786)
- kaempferol inhibits the reaction [Tetrachlorodibenzodioxin promotes the reaction [AHR protein binds to CYP1B1 enhancer]] (PMID 20846786)
- kaempferol inhibits the reaction [Tetrachlorodibenzodioxin promotes the reaction [AHR protein binds to CYP1B1 promoter]] (PMID 20846786)
- kaempferol inhibits the reaction [Tetrachlorodibenzodioxin results in increased activity of AHR protein] (PMID 14644660, 20846786)
- kaempferol inhibits the reaction [Tetrachlorodibenzodioxin results in increased phosphorylation of AHR protein] (PMID 20450880)
- kaempferol inhibits the reaction [HGF protein results in increased phosphorylation of AKT1 protein] (PMID 19244381)
- kaempferol inhibits the reaction [Tetradecanoylphorbol Acetate results in increased phosphorylation of AKT1 protein] (PMID 20438634)
- kaempferol inhibits the reaction [ALOX12 protein results in increased chemical synthesis of 12-Hydroxy-5,8,10,14-eicosatetraenoic Acid] (PMID 17027136)
- kaempferol inhibits the reaction [ALOX5 protein results in increased chemical synthesis of Leukotriene B4] (PMID 18096136)
- kaempferol binds to and results in increased activity of AR protein (PMID 33049310)
- kaempferol inhibits the reaction [Stanozolol binds to and results in increased activity of AR protein] (PMID 29162470)
- kaempferol inhibits the reaction [Tetrachlorodibenzodioxin promotes the reaction [ARNT protein binds to CYP1A1 enhancer]] (PMID 20846786)
- kaempferol inhibits the reaction [Tetrachlorodibenzodioxin promotes the reaction [ARNT protein binds to CYP1A1 promoter]] (PMID 20846786)
- kaempferol inhibits the reaction [Tetrachlorodibenzodioxin promotes the reaction [ARNT protein binds to CYP1B1 enhancer]] (PMID 20846786)
- kaempferol inhibits the reaction [Tetrachlorodibenzodioxin promotes the reaction [ARNT protein binds to CYP1B1 promoter]] (PMID 20846786)
- kaempferol inhibits the reaction [Tetrachlorodibenzodioxin results in increased phosphorylation of ARNT protein] (PMID 20450880)
- Caffeine inhibits the reaction [kaempferol results in increased phosphorylation of ATM protein] (PMID 19028473)
- Caffeine inhibits the reaction [kaempferol results in increased expression of BBC3 protein] (PMID 19028473)
- kaempferol promotes the reaction [BBC3 protein binds to BCL2L1 protein] (PMID 19028473)
- TP53 protein affects the reaction [kaempferol promotes the reaction [BBC3 protein binds to BCL2L1 protein]] (PMID 19028473)
- kaempferol inhibits the reaction [Tetradecanoylphorbol Acetate results in increased expression of BCL2A1 mRNA] (PMID 20438634)
- kaempferol inhibits the reaction [IL32 protein results in increased expression of and results in increased activity of CASP1 protein] (PMID 28711657)
- 3',4'-dihydroxyflavone analog inhibits the reaction [kaempferol results in increased cleavage of CASP3 protein] (PMID 16014620)
- kaempferol inhibits the reaction [Rotenone results in increased cleavage of CASP3 protein] (PMID 20594614)
- kaempferol inhibits the reaction [Rotenone results in increased cleavage of CASP9 protein] (PMID 20594614)
- kaempferol inhibits the reaction [Tetradecanoylphorbol Acetate results in increased expression of CCL2 mRNA] (PMID 20438634)
- [Vitamin E co-treated with Quercetin co-treated with kaempferol co-treated with 3,4-dihydroxyphenylethanol] results in decreased expression of CCL5 mRNA (PMID 16797527)
- ESR1 protein inhibits the reaction [kaempferol results in increased expression of CCN5 mRNA] (PMID 23384675)
- kaempferol inhibits the reaction [Tetradecanoylphorbol Acetate results in increased expression of CCND1 mRNA] (PMID 20438634)
- kaempferol inhibits the reaction [IL32 protein results in increased expression of CD14 mRNA] (PMID 28711657)
- kaempferol inhibits the reaction [IL32 protein results in increased expression of CD14 protein] (PMID 28711657)
- kaempferol inhibits the reaction [IL32 protein results in increased expression of CD44 protein] (PMID 28711657)
- [Verapamil co-treated with kaempferol] results in decreased expression of CD44 mRNA (PMID 35063459)
- [Verapamil co-treated with kaempferol] results in decreased expression of CD44 protein (PMID 35063459)
- kaempferol inhibits the reaction [lipopolysaccharide, Escherichia coli O111 B4 results in decreased expression of CDH5 protein] (PMID 38823539)
- kaempferol inhibits the reaction [Lipopolysaccharides results in decreased expression of CDH5 protein] (PMID 36243145)
- kaempferol results in increased phosphorylation of and results in decreased activity of CDK1 protein (PMID 11322924)
- 1,2-bis(2-aminophenoxy)ethane N,N,N',N'-tetraacetic acid acetoxymethyl ester inhibits the reaction [kaempferol results in increased secretion of CSF2 protein] (PMID 18346843)
- 1-(6-((3-methoxyestra-1,3,5(10)-trien-17-yl)amino)hexyl)-1H-pyrrole-2,5-dione inhibits the reaction [kaempferol results in increased secretion of CSF2 protein] (PMID 18346843)
- bisindolylmaleimide I inhibits the reaction [kaempferol results in increased secretion of CSF2 protein] (PMID 18346843)
- Brefeldin A inhibits the reaction [kaempferol results in increased secretion of CSF2 protein] (PMID 18346843)
- Colchicine inhibits the reaction [kaempferol results in increased secretion of CSF2 protein] (PMID 18346843)
- Cytochalasin B inhibits the reaction [kaempferol results in increased secretion of CSF2 protein] (PMID 18346843)
- Egtazic Acid inhibits the reaction [kaempferol results in increased secretion of CSF2 protein] (PMID 18346843)
- Monensin inhibits the reaction [kaempferol results in increased secretion of CSF2 protein] (PMID 18346843)
- Nocodazole inhibits the reaction [kaempferol results in increased secretion of CSF2 protein] (PMID 18346843)
- U 0126 inhibits the reaction [kaempferol results in increased secretion of CSF2 protein] (PMID 18346843)
- kaempferol inhibits the reaction [Lipopolysaccharides results in decreased expression of CTNNB1 protein] (PMID 36243145)
- kaempferol inhibits the reaction [IL32 protein results in increased expression of CXCL8 mRNA] (PMID 28711657)
- kaempferol inhibits the reaction [IL32 protein results in increased secretion of CXCL8 protein] (PMID 28711657)
- kaempferol inhibits the reaction [Lipopolysaccharides results in increased secretion of CXCL8 protein] (PMID 28711657)
- kaempferol inhibits the reaction [Tetradecanoylphorbol Acetate results in increased expression of CXCL8 mRNA] (PMID 20438634)
- [Vitamin E co-treated with Quercetin co-treated with kaempferol co-treated with 3,4-dihydroxyphenylethanol] results in increased expression of CYCB mRNA (PMID 16797527)
- Caffeine inhibits the reaction [kaempferol affects the localization of CYCS protein] (PMID 19028473)
- kaempferol inhibits the reaction [Benzo(a)pyrene results in increased activity of CYP1A1 protein] (PMID 21256954, 21329749)
- kaempferol inhibits the reaction [Smoke results in increased expression of CYP1A1 mRNA] (PMID 17012224)
- kaempferol inhibits the reaction [Smoke results in increased expression of CYP1A1 protein] (PMID 17012224)
- kaempferol inhibits the reaction [Tetrachlorodibenzodioxin promotes the reaction [ESR1 protein binds to CYP1A1 enhancer]] (PMID 20846786)
- kaempferol inhibits the reaction [Tetrachlorodibenzodioxin results in increased expression of CYP1A1 mRNA] (PMID 10359656, 17012224, 20846786)
- kaempferol inhibits the reaction [Tetrachlorodibenzodioxin results in increased expression of CYP1A1 protein] (PMID 17012224)
- kaempferol promotes the reaction [Quercetin results in increased expression of CYP1A1 mRNA] (PMID 21256954)
- [Quercetin co-treated with kaempferol co-treated with 3-methylquercetin] affects the activity of CYP1A1 protein (PMID 21329749)
- [Quercetin co-treated with kaempferol co-treated with 3-methylquercetin co-treated with ginkgolide A co-treated with ginkgolide B co-treated with ginkgolide C co-treated with ginkgolide J co-treated with bilobalide] affects the activity of CYP1A1 protein (PMID 21329749)
- [Quercetin co-treated with kaempferol co-treated with 3-methylquercetin co-treated with ginkgolide A co-treated with ginkgolide B co-treated with ginkgolide C co-treated with ginkgolide J co-treated with bilobalide] inhibits the reaction [Benzo(a)pyrene results in increased activity of CYP1A1 protein] (PMID 21329749)
- [Quercetin co-treated with kaempferol co-treated with 3-methylquercetin co-treated with ginkgolide A co-treated with ginkgolide B co-treated with ginkgolide C co-treated with ginkgolide J co-treated with bilobalide] inhibits the reaction [Tetrachlorodibenzodioxin results in increased activity of CYP1A1 protein] (PMID 21329749)
- [Quercetin co-treated with kaempferol co-treated with 3-methylquercetin] inhibits the reaction [Benzo(a)pyrene results in increased activity of CYP1A1 protein] (PMID 21329749)
- [Quercetin co-treated with kaempferol co-treated with 3-methylquercetin] inhibits the reaction [Tetrachlorodibenzodioxin results in increased activity of CYP1A1 protein] (PMID 21329749)
- kaempferol inhibits the reaction [Benzo(a)pyrene results in increased expression of CYP1A2 mRNA] (PMID 21256954)
- kaempferol binds to and results in decreased activity of CYP1B1 protein (PMID 21053930)
- kaempferol inhibits the reaction [Tetrachlorodibenzodioxin promotes the reaction [ESR1 protein binds to CYP1B1 enhancer]] (PMID 20846786)
- kaempferol inhibits the reaction [Tetrachlorodibenzodioxin results in increased expression of CYP1B1 mRNA] (PMID 20846786)
- kaempferol inhibits the reaction [CYP2C9 protein results in increased hydroxylation of Flurbiprofen] (PMID 21053930)
- kaempferol inhibits the reaction [CYP3A4 protein results in increased degradation of Hydrocortisone] (PMID 15266218)
- [kaempferol results in increased activity of NR1I2 protein] which results in increased expression of CYP3A4 mRNA (PMID 25455453)
- kaempferol analog inhibits the reaction [Acetaminophen results in increased expression of CYP7A1 mRNA] (PMID 36150480)
- kaempferol promotes the reaction [DIO2 protein results in increased activity of and results in increased abundance of Triiodothyronine] (PMID 17327447)
- kaempferol inhibits the reaction [Paraquat results in increased expression of DUOX1 mRNA] (PMID 25177032)
- kaempferol promotes the reaction [Oxygen deficiency promotes the reaction [HIF1A protein binds to EP300 protein]] (PMID 20153296)
- ESR1 protein inhibits the reaction [kaempferol results in increased expression of PGR mRNA] (PMID 23384675)
- ESR1 protein inhibits the reaction [kaempferol results in increased expression of TFF1 mRNA] (PMID 23384675)
- Estradiol affects the reaction [kaempferol results in increased activity of ESR1 protein] (PMID 16118406)
- kaempferol binds to and results in increased activity of ESR1 protein (PMID 15182386, 29162470, 33049310)
- kaempferol inhibits the reaction [Estradiol binds to ESR1 protein] (PMID 14579009)
- kaempferol promotes the reaction [ESR1 protein binds to GREB1 enhancer] (PMID 20846786)
- kaempferol results in increased expression of and results in increased localization of ESR1 protein (PMID 20846786)
- Estradiol affects the reaction [kaempferol results in increased activity of ESR2 protein] (PMID 16118406)
- kaempferol binds to and results in increased activity of ESR2 protein (PMID 15182386, 33049310, 9751507)
- kaempferol inhibits the reaction [Estradiol binds to ESR2 protein] (PMID 9751507)
- kaempferol inhibits the reaction [TNF protein results in increased activity of [FOS protein binds to JUN protein]] (PMID 15322261)
- Fulvestrant inhibits the reaction [kaempferol results in increased expression of GREB1 mRNA] (PMID 20846786, 33405908)
- kaempferol promotes the reaction [NCOA3 protein binds to GREB1 enhancer] (PMID 20846786)
- [Quercetin co-treated with kaempferol] results in increased expression of GSTM2 mRNA (PMID 25111660)
- kaempferol inhibits the reaction [HBB gene polymorphism results in increased susceptibility to 2-amino-1-methyl-6-phenylimidazo(4,5-b)pyridine] (PMID 14691983)
- kaempferol inhibits the reaction [HGF protein results in increased phosphorylation of MET protein] (PMID 19244381)
- [pterostilbene co-treated with kaempferol] results in increased expression of HMOX1 mRNA (PMID 25111660)
- kaempferol inhibits the reaction [[IL1B protein co-treated with TNF protein co-treated with IFNG protein] results in increased expression of ICAM1 protein] (PMID 18394220)
- kaempferol inhibits the reaction [TNF protein results in increased expression of ICAM1 mRNA] (PMID 15322261)
- kaempferol inhibits the reaction [TNF protein results in increased expression of ICAM1 protein] (PMID 15322261, 16987811)
- kaempferol inhibits the reaction [[IL1B protein co-treated with TNF protein co-treated with IFNG protein] results in increased expression of NOS2 protein] (PMID 18394220)
- kaempferol inhibits the reaction [[IL1B protein co-treated with TNF protein co-treated with IFNG protein] results in increased expression of PTGS2 protein] (PMID 18394220)
- kaempferol inhibits the reaction [[IL1B protein co-treated with TNF protein co-treated with IFNG protein] results in increased expression of SELE protein] (PMID 18394220)
- kaempferol inhibits the reaction [[IL1B protein co-treated with TNF protein co-treated with IFNG protein] results in increased expression of VCAM1 protein] (PMID 18394220)
- kaempferol inhibits the reaction [IL1B protein results in increased expression of MUC5AC mRNA] (PMID 19367675)
- kaempferol inhibits the reaction [IL1B protein results in increased phosphorylation of MAP3K7 protein] (PMID 30769083)
- kaempferol inhibits the reaction [IL1B protein results in increased phosphorylation of MAPK1 protein] (PMID 19367675)
- kaempferol inhibits the reaction [IL1B protein results in increased phosphorylation of MAPK3 protein] (PMID 19367675)
- kaempferol inhibits the reaction [IL1B protein results in increased phosphorylation of NFKBIA protein] (PMID 30769083)
- kaempferol inhibits the reaction [IL1B protein results in increased ubiquitination of IRAK1 protein] (PMID 30769083)
- kaempferol inhibits the reaction [IL1B protein results in increased ubiquitination of TRAF6 protein] (PMID 30769083)
- kaempferol inhibits the reaction [IL32 protein results in increased expression of IL1B mRNA] (PMID 28711657)
- kaempferol inhibits the reaction [IL32 protein results in increased secretion of IL1B protein] (PMID 28711657)
- kaempferol inhibits the reaction [lipopolysaccharide, Escherichia coli O111 B4 results in increased secretion of IL1B protein] (PMID 18946510)
- kaempferol inhibits the reaction [IL32 protein results in increased expression of ITGAM mRNA] (PMID 28711657)
- kaempferol inhibits the reaction [IL32 protein results in increased expression of ITGAM protein] (PMID 28711657)
- kaempferol inhibits the reaction [IL32 protein results in increased expression of TNF mRNA] (PMID 28711657)
- kaempferol inhibits the reaction [IL32 protein results in increased expression of TSLP mRNA] (PMID 28711657)
- kaempferol inhibits the reaction [IL32 protein results in increased secretion of TNF protein] (PMID 28711657)
- kaempferol inhibits the reaction [IL32 protein results in increased secretion of TSLP protein] (PMID 28711657)
- kaempferol inhibits the reaction [Diethylhexyl Phthalate results in increased expression of IL33 mRNA] (PMID 37545493)
- kaempferol inhibits the reaction [mono-(2-ethylhexyl)phthalate results in increased expression of IL33 mRNA] (PMID 37545493)
- kaempferol inhibits the reaction [Tetrachlorodibenzodioxin results in increased expression of IL33 mRNA] (PMID 37545493)
- kaempferol inhibits the reaction [Calcimycin results in increased expression of IL4 mRNA] (PMID 12789233)
- kaempferol inhibits the reaction [Calcimycin results in increased expression of IL5 mRNA] (PMID 12789233)
- [Vitamin E co-treated with Quercetin co-treated with kaempferol co-treated with 3,4-dihydroxyphenylethanol] results in decreased expression of IL5 mRNA (PMID 16797527)
- kaempferol inhibits the reaction [Lipopolysaccharides results in increased secretion of IL6 protein] (PMID 28711657)
- kaempferol inhibits the reaction [Tetradecanoylphorbol Acetate results in increased expression of IL6 mRNA] (PMID 20438634)
- [Vitamin E co-treated with Quercetin co-treated with kaempferol co-treated with 3,4-dihydroxyphenylethanol] results in decreased expression of IL6 mRNA (PMID 16797527)
- kaempferol inhibits the reaction [Lipopolysaccharides results in increased ubiquitination of IRAK1 protein] (PMID 30769083)
- kaempferol inhibits the reaction [Rotenone results in increased phosphorylation of JUN protein] (PMID 20594614)
- kaempferol inhibits the reaction [TNF protein results in increased expression of JUN mRNA] (PMID 15322261)
- 3',4'-dihydroxyflavone analog inhibits the reaction [kaempferol results in increased phosphorylation of MAPK1 protein] (PMID 16014620)
- kaempferol inhibits the reaction [Paraquat results in increased phosphorylation of MAPK1 protein] (PMID 25177032)
- 3',4'-dihydroxyflavone analog inhibits the reaction [kaempferol results in increased phosphorylation of MAPK3 protein] (PMID 16014620)
- kaempferol inhibits the reaction [Paraquat results in increased phosphorylation of MAPK3 protein] (PMID 25177032)
- 2-(2-amino-3-methoxyphenyl)-4H-1-benzopyran-4-one inhibits the reaction [kaempferol results in decreased expression of MMP2 protein] (PMID 30499162)
